Relations of Homo sapiens UGT2B10 in Comparative Toxicogenomics Database, through Pathway Commons
Gene-to-gene relations here were derived automatically, often by joining two papers through a shared chemical. They need not mean that one gene acts on the other.

UGT2B10 catalyses a step that follows the step catalysed by CYP1A1 [PMID 15986396, 16167840, 17279779]; CYP1A2 [PMID 15986396, 16167840, 17279779, 17909072, 20192249]; CYP1B1 [PMID 15986396, 17279779]; CYP2C19 [PMID 15986396, 17279779].
UGT2B10 controls consumption of 4-(N-nitrosomethylamino)-1-(3-pyridyl)butan-1-one [PMID 31307193]; N'-Nitrosoanabasine [PMID 18238858]; N'-Nitrosoanatabine [PMID 18238858]; N'-Nitrosonornicotine [PMID 18238858]; N-hydroxy-PhIP [PMID 15986396].
UGT2B10 has its state changed by CXCL8 [PMID 25435355, 28238931]; HSPA1A [PMID 25435355, 31730894].
UGT2B10 is affected by 2,3,7,8-tetrachlorodibenzodioxine [PMID 21724226, 23669205]; N-nitrosodiethylamine [PMID 21527772]; aflatoxin B1 [PMID 21641981, 27153756, 32234424]; benzo[a]pyrene [PMID 25435355, 27901495]; beta-naphthoflavone [PMID 19737606]; bisphenol A [PMID 30903817, 32028606, 32145629]; butanal [PMID 30002397]; chenodeoxycholic acid [PMID 27174168]; copper(II) sulfate [PMID 19549813]; dicrotophos [PMID 28302478]; heptanal [PMID 30002397]; hexanal [PMID 30002397]; menadione [PMID 20044591]; nonanal [PMID 30002397]; obeticholic acid [PMID 27939613]; octanal [PMID 30002397]; pentanal [PMID 30002397]; perfluorononanoic acid [PMID 32588087]; perfluorooctane-1-sulfonic acid [PMID 27153767, 36864359]; perfluorooctanoic acid [PMID 27153767, 32588087]; phenobarbital [PMID 19084549, 19159669, 35881160]; propanal [PMID 30002397]; silicon dioxide [PMID 25895662]; sodium arsenite [PMID 29301061]; urethane [PMID 28818685].